androstan-3-ol
Canis lupus familiaris, Comparative Toxicogenomics Database, MeSH C000658

Androstan-3-ol results in decreased activity of protein alternative form:
- NR1I3 (PMID 21778469)

Interactions in context:
- androstan-3-ol inhibits the reaction [artemisinin results in increased activity of NR1I3 protein mutant form] (PMID 21778469)
- artemisinin inhibits the reaction [androstan-3-ol results in decreased activity of NR1I3 protein alternative form] (PMID 21778469)
